OR2J3: pathway-derived functional interactions
Reactome functional interaction network. Organism: Homo sapiens.

OR2J3 is functionally linked, without direction, to [same complex, shared input] GNAL, GNB1, GNG13.